L-methionine biosynthesis via de novo pathway in Mycolicibacterium paratuberculosis (strain ATCC BAA-968 / K-10) (Mycobacterium paratuberculosis)

Class: Amino-acid biosynthesis

Sub-pathway: L-methionine from L-homocysteine (MetE route)
Step 1 of 1: 5-methyltetrahydropteroyltriglutamate--homocysteine methyltransferase, gene metE (MAP_2661), UniProt Q73WJ9, EC 2.1.1.14
  5-methyltetrahydropteroyltri-L-glutamate + L-homocysteine = tetrahydropteroyltri-L-glutamate + L-methionine [RHEA:21196]
  Cofactors: Zn(2+)
  Function: Catalyzes the transfer of a methyl group from 5-methyltetrahydrofolate to homocysteine resulting in methionine formation.
  Evidence for the pathway: by sequence model

Sub-pathway: O-acetyl-L-homoserine from L-homoserine
Step 1 of 1: Homoserine O-acetyltransferase, gene metXA (MAP_3458), UniProt Q73UB0, EC 2.3.1.31
  L-homoserine + acetyl-CoA = O-acetyl-L-homoserine + CoA [RHEA:13701]
  Location: Cytoplasm
  Evidence for the pathway: by sequence model
